Organism: Aspergillus kawachii (White koji mold) (Aspergillus awamori var. kawachi)

Member: GPI ethanolamine phosphate transferase-like protein akmlC, gene AKAW2_11310S, UniProt A0A7R7ZUZ1, EC 2.-.-.-
  Location: Membrane; Multi-pass membrane protein
  Function: Highly reducing polyketide synthase (HR-PKS); part of the gene cluster that mediates the biosynthesis of fungal polyene macrolides with a 24-membered macrolactone ring (PubMed:32663020). Within thw pathway, akmlC transfers phosphoethanolamine to the hydroxy group at C-5 of AKML A and/or AKML B (PubMed:32663020). The polyketide chain is assembled by the HR-PKS akmlA and the matured carbon chain is then transferred to akmlB and a final macrocyclization step yields the 24-membered macrolide AKML A. The GPI-EPT-like enzyme akmlC catalyzes hydroxylation at C-8 and epoxidation at C-6 and C-7 of macrolides AKML A and/or AKML C (PubMed:32663020).
  Evidence for the pathway: experimental (PMID:32663020)
Member: Highly reducing polyketide synthase akmlA, gene akmlA, UniProt A0A7R7WPZ6, EC 2.3.1.-
  Cofactors: pantetheine 4'-phosphate
  Function: Highly reducing polyketide synthase (HR-PKS); part of the gene cluster that mediates the biosynthesis of fungal polyene macrolides with a 24-membered macrolactone ring (PubMed:32663020). The polyketide chain is assembled by the HR-PKS akmlA, using 11 malonyl-CoA as extension units. The absolute configuration of the akmlA/akmlB product suggests that the KR domain in akmlA reduces beta-ketones to D-configured hydroxy groups. The matured carbon chain is then transferred to akmlB and a final macrocyclization step yields the 24-membered macrolide AKML A (PubMed:32663020). The multifunctional P450 akmlD catalyzes hydroxylation at C-8 and epoxidation at C-6 and C-7 of macrolides AKML A and/or AKML C. The GPI-EPT-like enzyme akmlC transfers phosphoethanolamine to the hydroxy group at C-5 of AKML A and/or AKML B (PubMed:32663020).
  Evidence for the pathway: experimental (PMID:32663020)
Member: Thiohydrolase akmlB, gene akmlB, UniProt A0A7R7WPS5, EC 3.1.-.-
  Function: Thiohydrolase; part of the gene cluster that mediates the biosynthesis of fungal polyene macrolides with a 24-membered macrolactone ring (PubMed:32663020). The polyketide chain is assembled by the HR-PKS akmlA, using 11 malonyl-CoA as extension units. The absolute configuration of the akmlA/akmlB product suggests that the KR domain in akmlA reduces beta-ketones to D-configured hydroxy groups. The matured carbon chain is then transferred to akmlB and a final macrocyclization step yields the 24-membered macrolide AKML A (PubMed:32663020). The multifunctional P450 akmlD catalyzes hydroxylation at C-8 and epoxidation at C-6 and C-7 of macrolides AKML A and/or AKML C. The GPI-EPT-like enzyme akmlC transfers phosphoethanolamine to the hydroxy group at C-5 of AKML A and/or AKML B (PubMed:32663020).
  Evidence for the pathway: experimental (PMID:32663020)
Member: Multifunctional cytochrome P450 monooxygenase akmlD, gene akmlD, UniProt A0A6V8H007, EC 1.-.-.-
  Cofactors: heme
  Location: Membrane; Single-pass membrane protein
  Function: Multifunctional cytochrome P450 monooxygenase; part of the gene cluster that mediates the biosynthesis of fungal polyene macrolides with a 24-membered macrolactone ring (PubMed:32663020). Within thw pathway, akmlD catalyzes hydroxylation at C-8 and epoxidation at C-6 and C-7 of macrolides AKML A and/or AKML C (PubMed:32663020). The polyketide chain is assembled by the HR-PKS akmlA and the matured carbon chain is then transferred to akmlB and a final macrocyclization step yields the 24-membered macrolide AKML A. The GPI-EPT-like enzyme akmlC transfers phosphoethanolamine to the hydroxy group at C-5 of AKML A and/or AKML B (PubMed:32663020).
  Evidence for the pathway: experimental (PMID:32663020)

Pathway: Secondary metabolite biosynthesis in Aspergillus kawachii (White koji mold) (Aspergillus awamori var. kawachi).
